obtusifolin
Homo sapiens, Comparative Toxicogenomics Database, MeSH C546709

Obtusifolin results in decreased activity of protein:
- SLC22A6, SLC22A8 (PMID 29045746)
